Relations of Homo sapiens LDHAP3 in Comparative Toxicogenomics Database, through Pathway Commons

LDHAP3 is affected by aristolochic acid A [PMID 33212167]; sodium arsenite [PMID 34032870].